Possible Homo sapiens genes, matched automatically to the figure's text: ABCA1, MTOR, IL1B
Possible Mus musculus genes, matched automatically to the figure's text: Abca1, fc, Mtor

Caption: LKB1 and macrophage autophagy in atherosclerosis. Activation of the LKB1/AMPK/mTOR signaling pathway can induce autophagic activity in macrophages.
Paper: LKB1 Regulates Vascular Macrophage Functions in Atherosclerosis. Xuewen Wang, et al. Front Pharmacol. 2021;12:810224. PMC8714937, F4
Pathway figure: LKB1 Regulates Vascular Macrophage Functions in Atherosclerosis
